Transcription factor: GATA4 (GATA binding protein 4)
Species: Homo sapiens
Database: TRRUST v2
Content: regulatory links found by sentence-based text mining and checked by hand

Activated targets (9):
- IAPP (islet amyloid polypeptide): PMID 17290010
- AMH (anti-Mullerian hormone): PMID 11097782, 21220346, 10446911
- FABP2 (fatty acid binding protein 2): PMID 17290010, 22539995
- HAMP (hepcidin antimicrobial peptide): PMID 21609320
- NPPA (natriuretic peptide A): PMID 14573514
- SI (sucrase-isomaltase): PMID 22539995
- NOS3 (nitric oxide synthase 3): PMID 14555463
- IL5 (interleukin 5): PMID 7791790, 9209438
- CCND2 (cyclin D2): PMID 24416423

Repressed targets (2):
- ERBB2 (erb-b2 receptor tyrosine kinase 2): PMID 19276186
- HDAC9 (histone deacetylase 9): PMID 18332107

Targets, direction not stated (8):
- NPPB (natriuretic peptide B): PMID 15464586
- CYP17A1 (cytochrome P450 family 17 subfamily A member 1): PMID 14988427
- FGF10 (fibroblast growth factor 10): PMID 22303449
- FCGR3B (Fc gamma receptor IIIb): PMID 15153544
- FCGR2B (Fc gamma receptor IIb): PMID 15153544
- SUMO1 (small ubiquitin like modifier 1): PMID 15337742
- STAR (steroidogenic acute regulatory protein): PMID 11111087
- SGPL1 (sphingosine-1-phosphate lyase 1): PMID 21184844
